Organism: Escherichia coli K-12
EC: 6.1.1.7
Copies in the complex: 2

Function:
Involved in nucleotide binding. Edits incorrectly charged Ser-tRNA(Ala) and Gly- tRNA(Ala) but not incorrectly charged Ser-tRNA(Thr).

Reactions catalysed:
L-Alanine + Adenosine triphosphate + Hydrogen Ion + tRNA(Ala) => Pyrophosphate + Adenosine monophosphate + L-Alanyl-tRNA(Ala)

Enzyme or complex:  alanyl-tRNA synthetase (Alanyl-tRNA synthetase, alaS, UniProt P00957)